MNXR151605: carbamoyl-phosphate synthase small chain

Reaction: carbamoyl phosphate (MNXM138) + 2 ADP (MNXM40333) + L-glutamate (MNXM741173) + phosphate (MNXM9) = CO2 (MNXM13) + L-glutamine (MNXM37) + 2 ATP (MNXM3) + H2O (WATER)
Not balanced or not checked.

The same reaction in each source database:
- ModelSEED rxn11026 (carbamoyl-phosphate synthase small chain; carbamoyl-phosphate synthase large chain; rll_81): H2O + 2 ATP + CO2 + L-Glutamine = 2 ADP + Phosphate + L-Glutamate + Carbamoylphosphate
